Pathway figure: Signaling pathway for treatment of angiogenic boosting
Paper: Reinforcement of Transdural Angiogenesis: A Novel Approach to Treating Ischemic Stroke With Cerebral Perfusion Impairment. Ji Man Hong, et al. J Stroke. 2025 Jan;27(1). PMC11834342, F5
Possible Homo sapiens genes, matched automatically to the figure's text: KDR, EPOR, PRKAA1, PRKAA2, PRKAB1, PRKAB2, PRKAG1, PRKAG2, PRKAG3, PDE3A, PDE3B, PDE5A, AKT1, AKT2, AKT3, PRRT2, PRKCA, PRKCB, PRKCD, PRKCE, PRKCG, PRKCH, PRKCI, PRKCQ, PRKCZ, PRKD3, NOS3, ENO4, MAPK3, MAPK1, VEGFA, VEGFB, VEGFC, VEGFD, PGF, PRKAR1A, PRKAR1B, PRKAR2A, PRKAR2B, PRKACA, PRKACB, PRKACG, CEBPZ, SGCB, GUCY1A2, GUCY1A1, GUCY1B1, GUCY1B2, PRKG1, NFKB1, CAMP

Caption: The signaling pathway for treatment of angiogenic boosting. Erythropoietin, a crucial cytokine for hematopoiesis, significantly boost angiogenesis by elevating the expression of nitric oxide (NO) and vascular endothelial growth factor (VEGF) and its receptor, which are critical for new blood vessel development. Similarly, statins, which are commonly used to reduce lipid levels, also promote angiogenesis in ischemic conditions by enhancing neurogenesis and upregulating VEGF. Phosphodiesterase inhibitors, such as cilostazol and sildenafil, improve cerebral endothelial function and angiogenesis by activating endothelial NO synthase (eNOS), which increases NO levels. This overall enhancement of angiogenesis crucially upregulates endothelial cell viability and function, thereby aiding in the recovery of cerebral blood flow (CBF)
